MNXR193774: reaction in the MetaNetX namespace

Reaction: UDP + P. gingivalis allosaminyl-phosphoglycerol-lipid A (penta-acylated) + H(+) = P. gingivalis phosphoglycerol-lipid A (penta-acylated) + UDP-alpha-D-allosamine
Mass and charge balanced.
Compounds:
- UDP (MNXM1102128; chebi:58223), C9H11N2O12P2, charge -3, SMILES O=C1C=CN([C@@H]2O[C@H](COP(=O)([O-])OP(=O)([O-])[O-])[C@@H](O)[C@H]2O)C(=O)N1
- P. gingivalis allosaminyl-phosphoglycerol-lipid A (penta-acylated) (MNXM1132823; metacycM:CPD-24252), C118H214N3O47P3, charge -6, SMILES CCCCCCCCCCCCCCCC(=O)O[C@H](CCCCCCCCCCCC(C)C)CC(=O)N[C@H]1[C@H](OC[C@H]2O[C@H](OP(=O)([O-])[O-])[C@H](NC(=O)C[C@H](O)CCCCCCCCCCCC(C)C)[C@@H](OC(=O)C[C@H](O)CCCCCCCCCCCCC)[C@@H]2O)O[C@H](CO[C@]2(C(=O)[O-])C[C@@H](O[C@]3(C(=O)[O-])C[C@@H](O)[C@@H](O)[C@@H]([C@H](O)CO)O3)[C@@H](OP(=O)([O-])OC[C@@H](O)CO[C@H]3O[C@H](CO)[C@@H](O)[C@@H](O)[C@H]3[NH3+])[C@@H]([C@H](O)CO)O2)[C@@H](OP(=O)([O-])[O-])[C@@H]1OC(=O)C[C@H](O)CCCCCCCCCC(C)C
- H(+) (MNXM1; mnx:PROTON), H, charge 1, SMILES [H+]
- P. gingivalis phosphoglycerol-lipid A (penta-acylated) (MNXM1132822; metacycM:CPD-24251), C112H202N2O43P3, charge -7, SMILES CCCCCCCCCCCCCCCC(=O)O[C@H](CCCCCCCCCCCC(C)C)CC(=O)N[C@H]1[C@H](OC[C@H]2O[C@H](OP(=O)([O-])[O-])[C@H](NC(=O)C[C@H](O)CCCCCCCCCCCC(C)C)[C@@H](OC(=O)C[C@H](O)CCCCCCCCCCCCC)[C@@H]2O)O[C@H](CO[C@]2(C(=O)[O-])C[C@@H](O[C@]3(C(=O)[O-])C[C@@H](O)[C@@H](O)[C@@H]([C@H](O)CO)O3)[C@@H](OP(=O)([O-])OC[C@@H](O)CO)[C@@H]([C@H](O)CO)O2)[C@@H](OP(=O)([O-])[O-])[C@@H]1OC(=O)C[C@H](O)CCCCCCCCCC(C)C
- UDP-alpha-D-allosamine (MNXM1132824; metacycM:CPD-24253), C15H24N3O16P2, charge -1, SMILES [NH3+][C@H]1[C@@H](OP(=O)([O-])OP(=O)([O-])OC[C@H]2O[C@@H](N3C=CC(=O)NC3=O)[C@H](O)[C@@H]2O)O[C@H](CO)[C@@H](O)[C@H]1O
EC numbers: 2.4.1

The same reaction in each source database:
- MetaCyc RXN-22256: P. gingivalis phosphoglycerol-lipid A (penta-acylated) + UDP-alpha-D-allosamine => P. gingivalis allosaminyl-phosphoglycerol-lipid A (penta-acylated) + UDP + H+
